# hsa-miR-6730-3p

Organism: Mus musculus
Source: miRTarBase
Content: experimentally tested microRNA to target interactions; genes are those of the organism named

Weak evidence from HITS-CLIP聽, PMID 24038734 (9):
Cd59a, Fem1a, Lmtk2, Map1b, Map4, Pigs, Tgfbr3, Tnfrsf10b, Txlna
